A lipid-related gene of Mus musculus (LIPID MAPS Proteome Database).

EC Number: 1.2.1.n2
Catalytic Activity: Hexadecanal + CoA + NADP(+) = hexadecanoyl-CoA + NADPH.
Function: Catalyzes the reduction of fatty acyl-CoA to fatty alcohols. The preferred substrates are C16, C18, C18:1 and C18:2 but low activity can be observed with C10-C14 substrates. {ECO:0000269 PubMed:15220348}.
Similarity: Belongs to the fatty acyl-CoA reductase family. {ECO:0000305}.
Subcellular Location: Peroxisome membrane {ECO:0000305}; Multi- pass membrane protein {ECO:0000305}. Endoplasmic reticulum membrane {ECO:0000305}; Multi-pass membrane protein {ECO:0000305}. Note=Peroxisome in cells expressing low levels of the protein. Peroxisome and endoplasmic reticulum in cells expressing high levels of the protein (Potential). {ECO:0000305}.
Tissue Specificity: Highly expressed in the meibomian glands of the eyelid and the sebaceous glands of the skin. Expressed in the brain where large quantities of ether lipids are synthesized. {ECO:0000269 PubMed:15220348}.
KEGG pathways: Peroxisome
Reactome pathways: Peroxisomal lipid metabolism; Plasmalogen biosynthesis
GO function: fatty-acyl-CoA reductase (alcohol-forming) activity (IEA); long-chain-fatty-acyl-CoA reductase activity (IDA)
GO process: lipid metabolic process (IEA); long-chain fatty-acyl-CoA metabolic process (IEA); wax biosynthetic process (TAS)
GO component: endoplasmic reticulum (IEA); integral component of membrane (IEA); peroxisome (IDA)
Domains: Fatty acyl-CoA reductase; Male sterility, NAD-binding; NAD(P)-binding domain

This is Far2, fatty acyl CoA reductase 2 (Mus musculus).